Ortholog: hexaprenyl diphosphate synthase
KEGG ortholog K05355
Symbol: hexPS, COQ1
EC: 2.5.1.82, 2.5.1.83

## Reactions catalysed
* trans,trans-Farnesyl diphosphate + 3 Isopentenyl diphosphate <=> all-trans-Hexaprenyl diphosphate + 3 Diphosphate (R09245)
* Geranylgeranyl diphosphate + 2 Isopentenyl diphosphate <=> all-trans-Hexaprenyl diphosphate + 2 Diphosphate (R09246)

## Pathways
* Terpenoid backbone biosynthesis (map00900)
* Biosynthesis of secondary metabolites (map01110)

## Functional classification
* KEGG Orthology (KO) > Brite Hierarchies > Protein families: metabolism > Prenyltransferases
* Enzymes > 2. Transferases > 2.5  Transferring alkyl or aryl groups, other than methyl groups > 2.5.1  Transferring alkyl or aryl groups, other than methyl groups (only sub-subclass identified to date) > 2.5.1.82  hexaprenyl diphosphate synthase [geranylgeranyl-diphosphate specific]
* Enzymes > 2. Transferases > 2.5  Transferring alkyl or aryl groups, other than methyl groups > 2.5.1  Transferring alkyl or aryl groups, other than methyl groups (only sub-subclass identified to date) > 2.5.1.83  hexaprenyl diphosphate synthase [(2E,6E)-farnesyl-diphosphate specific]
* Prenyltransferases > Terpene biosynthesis > Prenyl diphosphate synthase

## Genes in model organisms
* Saccharomyces cerevisiae (budding yeast): COQ1
* Schizosaccharomyces pombe (fission yeast): dps1

## Cross-references
* COG: COG0142

## References
* Ashby MN and Edwards PA. Elucidation of the deficiency in two yeast coenzyme Q mutants. Characterization of the structural gene encoding hexaprenyl pyrophosphate synthetase. J Biol Chem 265:13157-64 (1990) PMID:2198286
